SSTR2 (Homo sapiens): relations recorded in Comparative Toxicogenomics Database
Pathway Commons computed the links between genes from records about chemicals. Many just mean that two genes share a chemical or a treatment in the cited papers.

SSTR2 catalyses a step that precedes the step catalysed by CGA [PMID 22056254, 23071612]; CGB3 [PMID 19541795, 22056254]; CGB5 [PMID 19541795, 22056254]; CGB8 [PMID 19541795, 22056254]; LHB [PMID 22056254, 23071612].
SSTR2 changes the state of ARRB2 [PMID 22056254, 25191754]; CARM1 [PMID 20360387, 22056254]; DISC1 [PMID 16293762, 22056254]; ESR1 [PMID 20360387, 22056254]; GLP1R [PMID 22056254, 25191754]; GRK2 [PMID 22056254, 25191754]; HRH2 [PMID 22056254]; INHBA [PMID 20074812, 22056254]; PDE4B [PMID 16293762, 22056254]; PRL [PMID 20074812, 22056254]; PTK2 [PMID 12826277, 22056254]; RAP1B [PMID 21693435, 22056254]; TFF1 [PMID 20360387, 22056254].
SSTR2 controls expression of CCND1.
SSTR2 controls production of 3',5'-cyclic AMP [PMID 22056254].
SSTR2 has its expression controlled by NOG [PMID 27188386].
SSTR2 is affected by Arsenic Trioxide [PMID 26705709]; CGP 52608 [PMID 28238834]; N(alpha)-methyl-L-tryptophan [PMID 31054353]; S-(1,2-dichlorovinyl)-L-cysteine [PMID 35811015]; Vincristine [PMID 23649840]; aflatoxin B1 [PMID 30157460]; aldehyde [PMID 25014914]; all-trans-retinoic acid [PMID 21934132, 23724009]; aristolochic acid A [PMID 33212167]; atrazine [PMID 22378314]; benzo[a]pyrene [PMID 27901495, 30157460]; butanal [PMID 26079696]; cadmium atom [PMID 21694771]; celecoxib [PMID 17959037]; crocidolite asbestos [PMID 29523930]; dorsomorphin [PMID 27188386]; entinostat [PMID 26272509, 27188386]; ethyl methanesulfonate [PMID 23649840]; fonofos [PMID 22847954]; formaldehyde [PMID 23649840]; lipopolysaccharide [PMID 35811015]; malathion [PMID 37047231]; methyl methanesulfonate [PMID 23649840]; methylmercury chloride [PMID 28001369]; octreotide.
SSTR2 is affected by parathion [PMID 22847954]; pasireotide; pentanal [PMID 26079696]; permethrin [PMID 37047231]; phenylmercury acetate [PMID 26272509, 27188386]; propanal [PMID 26079696]; rotenone [PMID 29428530]; silicon dioxide [PMID 23806026]; somatostatin [PMID 18575731]; terbufos [PMID 22847954]; triadimefon [PMID 26705709]; valproic acid [PMID 23179753, 23527032, 23665938, 24383497, 24935251, 25979313 and 2 more].
SSTR2 is in a complex with RORA; SST.